ZBTB22 (zinc finger and BTB domain containing 22)
Homo sapiens, CollecTRI2

Regulator class: DNA-binding transcription factor
Content: signed links from curated resources and from text mining of abstracts (ExTRI2); counts in brackets are statements of an increase or a decrease

Activated targets (1):
- PCK1 (phosphoenolpyruvate carboxykinase 1): ExTRI2; PMID 37154299

Repressed targets (1):
- NR1I2 (nuclear receptor subfamily 1 group I member 2): ExTRI2; PMID 36950116
